MNXR199611: reaction in the MetaNetX namespace

Reaction: UDP (MNXM1102128) + a diglucosylcaldarchaetidylinositol (MNXM1562854) + H(+) (MNXM1) = UDP-alpha-D-glucose (MNXM1364019) + a monoglucosylcaldarchaetidylinositol (MNXM1562998)
Mass and charge balanced.
Compounds:
- UDP (MNXM1102128; chebi:58223), C9H11N2O12P2, charge -3, SMILES O=C1C=CN([C@@H]2O[C@H](COP(=O)([O-])OP(=O)([O-])[O-])[C@@H](O)[C@H]2O)C(=O)N1
- a diglucosylcaldarchaetidylinositol (MNXM1562854; metacycM:Diglucosyl-Caldarchaetidylinositols), C24H42O24P*2, charge -1, SMILES O=P([O-])(OC[C@@H]1CO[*]O[C@H](CO[C@@H]2O[C@H](CO[C@@H]3O[C@H](CO)[C@@H](O)[C@H](O)[C@H]3O)[C@@H](O)[C@H](O)[C@H]2O)CO[*]O1)O[C@@H]1[C@H](O)[C@H](O)[C@@H](O)[C@H](O)[C@H]1O
- H(+) (MNXM1; mnx:PROTON), H, charge 1, SMILES [H+]
- UDP-alpha-D-glucose (MNXM1364019; chebi:58885), C15H22N2O17P2, charge -2, SMILES O=C1C=CN([C@@H]2O[C@H](COP(=O)([O-])OP(=O)([O-])O[C@H]3O[C@H](CO)[C@@H](O)[C@H](O)[C@H]3O)[C@@H](O)[C@H]2O)C(=O)N1
- a monoglucosylcaldarchaetidylinositol (MNXM1562998; metacycM:Monoglucosyl-Caldarchaetidylinositols), C18H32O19P*2, charge -1, SMILES O=P([O-])(OC[C@@H]1CO[*]O[C@H](CO[C@@H]2O[C@H](CO)[C@@H](O)[C@H](O)[C@H]2O)CO[*]O1)O[C@@H]1[C@H](O)[C@H](O)[C@@H](O)[C@H](O)[C@H]1O
EC numbers: 2.4.1

The same reaction in each source database:
- MetaCyc RXN-22876: a monoglucosylcaldarchaetidylinositol + UDP-alpha-D-glucose => a diglucosylcaldarchaetidylinositol + UDP + H+
